azoxystrobin
Salmo salar, Comparative Toxicogenomics Database, MeSH C087670

Azoxystrobin results in increased expression of mRNA:
- CAT, IGFBP1, MAPK1, MMP9, TNR1A, TRF (PMID 20825990)

Azoxystrobin results in decreased expression of mRNA:
- CYP1A (PMID 20825990)
